TFRC (transferrin receptor (p90, CD71))
Signalling relations curated in SPIKE. Organism: Homo sapiens.

- Upstream: HIF-1 activates (+) TFRC by transcription regulation [Hirota 2002, PMID 14517667]
- Upstream: MIR320A inhibits (-) TFRC [Chen 2008, PMID 18523662]
- Upstream: HIF1A/ARNT regulates (effect not stated) TFRC by transcription regulation [Tacchini 1999, PMID 10446187]
- Upstream: MYC activates (+) TFRC by transcription regulation [Coller 2000, PMID 10737792]
- Interacts with: B2M (Y2H) [PMID 17145710]; IKBKE (Y2H) [PMID 14743216, 17145710]; MYO1G [PMID 19968988]; MCC (Y2H) [PMID 17145710]; YWHAZ [PMID 15161933]; CD4 (IP) [PMID 16189514]; VCL (IP) [PMID 16189514]; HLA-B (Y2H) [PMID 17145710]; CD247 (IP) [PMID 16189514]; TRAF6 (Y2H) [PMID 17145710]; TF (Y2H) [PMID 17145710]; RANBP9 [PMID 14722085]